Organism: Pseudomonas aeruginosa PAO1
Location: Cytoplasmic Membrane
General function: transmembrane transport
Specific function: transporter activity

Protein: probable major facilitator superfamily (MFS) transporter probable MFS transporter (PA1908)